Type: protein
Organism: Homo sapiens

Curated causal relations that act on it:
1. MAML1 (Mastermind-like protein 1) up-regulates [this protein] by binding.
  Evidence (PMID 11101851; Homo sapiens): Maml1 binds to the ankyrin repeat domain of all four mammalian notch receptors, forms a dna-binding complex with icn and rbp-jkappa, and amplifies notch-induced transcription of hes4
2. MAML3 (Mastermind-like protein 3) up-regulates [this protein] by binding.
  Evidence (PMID 12370315; Homo sapiens): Whereas maml1 and maml2 functioned efficiently as coactivators with each of the notch receptors to transactivate a notch target hes1 promoter construct, maml3 functioned more efficiently with icn4 than with other forms of icn.
3. gamma-secretase (complex: PSEN1, NCSTN, APH1A, PSENEN) up-regulates the activity of [this protein] by cleavage.
  Evidence (PMID 25610395; Homo sapiens): The membrane-bound Notch segment that results from this cleavage, known as Notch Intracellular Truncation domain (NEXT), is a -secretase substrate (Kopan and Ilagan, 2009). -Secretase performs the subsequent cleavage at S3 (De Strooper et al., 1999), releasing Notch intracellular domain (NICD) from the membrane and allowing for signal transduction through binding with the CBL-1, Su(H), Lag-1 (CSL; Schroeter et al., 1998; Struhl and Adachi, 1998) family of DNA binding proteins.
4. TNF (Tumor necrosis factor) increases the expression of [this protein] by transcriptional regulation (indirect).
  Evidence (PMID 14586405; Homo sapiens, rheumatoid arthritis disease specific synovial fibroblast): We found that TNF induced the expression of Notch-1, Notch-4, and Jagged-2 in RSF. The expression of these proteins was detected in the RA synovial tissues.
5. ELOC (Elongin-C) down-regulates [this protein] by ubiquitination.
  Evidence (PMID 22001063; Homo sapiens, hindbrain): Using proteomic techniques, several components of the elongin c complex were identified as candidate [this protein](icd) interactors. Elongin c complexes can function as ubiquitin ligases capable of regulating proteasomal degradation of specific protein substrates. Our studies indicate that ectopic elongin c expression stimulates [this protein](icd) degradation and inhibits its transcriptional activity in human kidney tubule hk11 cells.
6. FBXW7 (F-box/WD repeat-containing protein 7) down-regulates [this protein] by ubiquitination.
  Evidence (PMID 11585921; Homo sapiens): We show here that the f-box/wd40 repeat protein sel-10 negatively regulates notch receptor activity by targeting the intracellular domain of notch receptors for ubiquitin-mediated protein degradation. in conclusion, hsel-10 physically associates with mouse [this protein](int-3) through the wd40 domain, whereas the f-box domain is not required for this interaction.
7. MDM2 (E3 ubiquitin-protein ligase Mdm2) down-regulates [this protein] by ubiquitination.
  Evidence (PMID 21402876; Homo sapiens, breast): We demonstrate that the intracellular domain of notch 4 is targeted for ubiquitylation and hence degradation by the ubiquitin ligase mdm2.

Regulated entity: NOTCH4
Identifier: Q99466
Protein name: Neurogenic locus notch homolog protein 4